Automatic matches of the figure's words to Homo sapiens gene names (unchecked): LAT, GRB2, TNF, FOS

Caption: The pathways converge to IL-2 transcription, which determines T cell clonal expansion and subsequent immune response. TCRs functions together with other structures, with which forms the T-cell receptor complex. After the TCR binds the peptide-MHC complex, the TCR undergoes conformational changes that determine the phosphorylation of the ITAMs (immunoreceptor tyrosine-based activation motifs) located on CD247 and the CD3 polypeptides. ITAM phosphorylation creates binding sites for proteins presenting Src homology 2 (SH2) domains, one of the more important ones being the zeta associated protein of 70 kDa (ZAP-70). After binding and activation, ZAP-70 recruits linker of activation of T cells (LAT). After the binding and activation of LAT, other signaling molecules are recruited. Such is the case of SH2-binding leukocyte phosphoprotein of 76-kDa (SLP-76) and Grb2. Grb2 activates SOS, which catalyzes the exchange of GDP to GTP linked to Ras, activating the MAPK pathway, phosphorylating the extracellular receptor-activated kinase 1 and 2 (ERK1/2), which in turn, phosphorylates Elk. Thus determines the transcription of Fos, important for the transcription of interleukin-2 (IL-2). Other pathway that branches off the TCR and phosphorylated proteins complex determine the activation of Vav, which determines the GDP/GTP exchange on Rac, which in turn activates p38. This action determines, in the end, the activation of c-Jun N-terminal kinase (JNK), which phosphorylates c-Jun, representing the second molecule implicated in the transcription of IL-2.
Paper: Genetically enhanced T lymphocytes and the intensive care unit. Tiberiu Tat, et al. Oncotarget. 2018 Mar 27;9(23):16557-16572. PMC5893262, F3
Pathway figure: TCR complex activation
